NAMPT inhibition leads to alterations of different metabolic pathways in cancer cells
Inhibition of Nicotinamide Phosphoribosyltransferase (NAMPT), an Enzyme Essential for NAD+ Biosynthesis, Leads to Altered Carbohydrate Metabolism in Cancer Cells. Bo Tan, et al. J Biol Chem. 2015 Jun 19;290(25):15812-15824. PMC4505489, FIGURE 8

NAMPT inhibition leads to alterations of different metabolic pathways in cancer cells. NAMPT inhibition affects the glycolytic, pentose phosphate pathway, serine biosynthetic pathways, and the TCA cycle. The affected metabolites are highlighted in either red (increased) or green (decreased). The blockade of the glyceraldehyde-3-phosphate dehydrogenase (G3PDH) step is indicated (×). HK, hexokinase; PGI, phosphoglucose isomerase; PFK, phosphofructose kinase; TPI, triose-phosphate isomerase; PGK, phosphoglycerate kinase; PGM, phosphoglycerate mutase; PKM2, pyruvate kinase 2; LDH, lactate dehydrogenase; G6PDH, glucose-6-phosphate dehydrogenase; G6P, glucose 6-phosphate; 6PGLA, 6-phosphogluconolactonase; Gn6P, 6-phosphogluconate; Gn6PDH, 6-phosphogluconate dehydrogenase; NMN, nicotinamide mononucleotide adenine; NMNAT, nicotinamide mononucleotide adenine transferase; 3PG, 3-phosphoglycerate; 3PGDH, 3-phosphoglycerate dehydrogenase; p-ser, phosphoserine; PSAT, phosphoserine aminotransferase; PSPH, phosphoserine phosphatase; SHMT, serine hydroxymethyltransferase; CS, citrate synthase; IDH, isocitrate dehydrogenase; α-KG, α-ketoglutarate; α-KGDH, α-ketoglutarate dehydrogenase; SDH, succinate dehydrogenase; FH, fumarate hydratase; MDH, malate dehydrogenase; PDH, pyruvate dehydrogenase; F6P, fructose 6-phosphate; FBP, fructose 1,6-bisphosphate; BPG, 1,3-bisphosphoglycerate; 2PG, 2-phosphoglycerate; PEP, phosphoenolpyruvate; 6PGL, 6-phosphogluconolactone; E4P, erythrose 4-phosphate; xylulose5P, xylulose 5-phosphate; ribose5P, ribose 5-phosphate; ribulose5P, ribulose 5-phosphate; THF, tetrahydrofolate; MTHF, 5,10-methylenetetrahydrofolate; 3PHP, 3-phosphohydroxypyruvate; NAM, nicotinamide.

Candidate Homo sapiens genes, from OCR of the figure and alias matching: NAMPT, PSPH, IDH2, FH
